HOXC4
Organism: Homo sapiens
Identifier: P09017
Protein name: Homeobox protein Hox-C4

Regulation collected from pathway and interaction resources:
1. PRKDC (DNA-dependent protein kinase catalytic subunit) acts on HOXC4 [HPRD, PhosphoPoint; PMID 11279128]
2. KDM6A (Lysine-specific demethylase 6A) induces transcription of HOXC4 [SIGNOR; PMID 24561908]
3. Binding partners, no direction known: XRCC6 [HINT, HPRD, Lit-BM-17; PMID 11279128, 12672812]

Intercellular roles and location: intracellular